Reaction: (2R)-2-hydroxy-2-(indol-3-yl)acetate (MNXM1364439) + H2O (WATER) = (indol-3-yl)acetate (MNXM383) + O2 (MNXM735438)
Not balanced or not checked.
Compounds:
- (2R)-2-hydroxy-2-(indol-3-yl)acetate (MNXM1364439; metacycM:INDOLE-3-GLYCOLATE), C10H8NO3, charge -1, SMILES O=C([O-])[C@H](O)C1=CNC2=C1C=CC=C2
- H2O (WATER; mnx:WATER), H2O, charge 0, SMILES [H]O[H]
- (indol-3-yl)acetate (MNXM383; chebi:30854), C10H8NO2, charge -1, SMILES O=C([O-])CC1=CNC2=C1C=CC=C2
- O2 (MNXM735438; chebi:15379), O2, charge 0, SMILES O=O

The same reaction in each source database:
- ModelSEED: O2 + 2 H+ + Indoleacetate = H2O + indole-3-glycolate

Names: RXN-5421.c; tryptophan 2'-dioxygenase
EC numbers: 1.13.99.3 (tryptophan 2'-dioxygenase)
Source identifiers: ModelSEED rxn24072
MetaNetX MNXR176881
